diphthamide biosynthesis I (archaea) (MetaCyc pathway)

4 reactions in ModelSEED biochemistry, ordered through shared intermediates.

1. S-Adenosyl-L-methionine + eEF-2-Histidines <=> 2 H+ + 5-Methylthioadenosine + 2-(3-Carboxy-3-aminopropyl)-L-histidine
  RXN-11371.c, rxn21736; EC 2.5.1.108
2. 3 S-Adenosyl-L-methionine + 2-(3-Carboxy-3-aminopropyl)-L-histidine <=> 3 S-Adenosyl-homocysteine + 3 H+ + DIPHTINE
  unnamed reaction, rxn45165; EC 2.1.1.98
3. ATP + NH3 + DIPHTINE <=> ADP + Phosphate + H+ + DIPHTHAMIDE
  diphthamide synthetase, rxn19570; EC 6.3.1.14
4. ATP + NH3 + DIPHTINE <=> PPi + AMP + H+ + DIPHTHAMIDE
  unnamed reaction, rxn45614; EC 6.3.1.14

Classes: Modification of Amino Acid Within Proteins; Amino Acid Biosynthesis